Curated chemical-gene interactions, Comparative Toxicogenomics Database
Organism: Danio rerio

The compound results in decreased expression of mRNA:
- cxcl18b, cxcl8a, ifng1, il1b, myd88, tlr4bb (PMID 36195270)

The compound results in increased activity of protein:
- cat (PMID 36195270)

Effects on cell and tissue processes:
- the compound results in increased detection of oxidative stress, in Embryo, Nonmammalian (PMID 36195270)
- [the compound results in increased detection of oxidative stress] which results in increased abundance of Malondialdehyde, in Embryo, Nonmammalian (PMID 36195270)
- [the compound results in increased detection of oxidative stress] which results in increased abundance of Reactive Oxygen Species, in Embryo, Nonmammalian (PMID 36195270)
- the compound affects embryo development, in Embryo, Nonmammalian (PMID 36195270)
- the compound affects hatching, in Embryo, Nonmammalian (PMID 36195270)
- the compound affects larval locomotory behavior, in Embryo, Nonmammalian (PMID 36195270)
- the compound affects macrophage differentiation, in Embryo, Nonmammalian, Head (PMID 36195270)
- astaxanthine inhibits the reaction [the compound affects neutrophil differentiation], in Embryo, Nonmammalian, Hematopoietic System (PMID 36195270)
- the compound affects neutrophil differentiation, in Embryo, Nonmammalian, Hematopoietic System (PMID 36195270)
- N-((3,5-difluorophenyl)acetyl)alanyl-2-phenylglycine-1,1-dimethylethyl ester inhibits the reaction [the compound affects neutrophil differentiation], in Embryo, Nonmammalian, Hematopoietic System (PMID 36195270)
- the compound results in increased Notch signaling pathway, in Embryo, Nonmammalian (PMID 36195270)
- the compound affects regulation of heart rate, in Embryo, Nonmammalian (PMID 36195270)
- the compound results in decreased superoxide dismutase activity, in Embryo, Nonmammalian (PMID 36195270)
- the compound results in increased T cell proliferation, in Embryo, Nonmammalian (PMID 36195270)

Compound: ethyl 5-(4,6-dimethoxypyrimidin-2-ylcarbamoylsulfamoyl)-1-methylpyrazole-4-carboxylate (MeSH C433343)
